Relations of Homo sapiens CICP16 in Comparative Toxicogenomics Database, through Pathway Commons

CICP16 is affected by aristolochic acid A [PMID 33212167].